Reaction: galactosaminoglycan (MNXM17988) + H2O (WATER) = an oligomer of galactosamine (MNXM20068)
Not balanced or not checked.
Compounds:
- galactosaminoglycan (MNXM17988; chebi:24158)
- H2O (WATER; mnx:WATER), H2O, charge 0, SMILES [H]O[H]
- an oligomer of galactosamine (MNXM20068; metacycM:Oligomers-Of-Galactosamines)

The same reaction in each source database:
- ModelSEED: H2O + Galactosaminoglycans = Oligomers-Of-Galactosamines

Names: galactosaminoglycan glycanohydrolase; 3.2.1.109-RXN.c; endogalactosaminidase
EC numbers: 3.2.1.109 (endogalactosaminidase)
Source identifiers: ModelSEED rxn17898
MetaNetX MNXR174313
